Trastuzumab Resistance, a Potential Roadblock for Most Successful Therapy of Breast Cancer—An Updated Review of Underlying Mechanisms, Clinical Trials and Patents to Evade the Resistance
Trastuzumab Resistance, a Potential Roadblock for Most Successful Therapy of Breast Cancer—An Updated Review of Underlying Mechanisms, Clinical Trials and Patents to Evade the Resistance. Gul Hasan, et al. Pharmaceutics. 2026 May;18(5). PMC13210571, F5

A schematic presentation of the Trastuzumab resistance mechanism involving different signalling pathways, where the PI3K/AKT/mTOR pathway is highlighted

Possible Homo sapiens genes, matched automatically to the figure's text: PTEN, RAC1, MTOR, CDK2
